SynGO synapse annotation of Lrfn3
GO-CAM causal activity model. Organism: Rattus norvegicus.
Rationale: Fig.7: "Ultrastructure of native SALM4 interactions in the brain using 10-nm immunogold labeling" - "In immunogold-labeled sections from the hippocampus of P10 rats, and hippocampus, cerebellum, and olfactory bulb of young adult rats, SALM4 was localized largely to the cell membrane of neuronal processes (Fig. 7). At synapses, these included both the synaptic and extrasynaptic membranes on both presynaptic and postsynaptic sides, as well as the cell membrane of other structures such as neuron somas (Fig. 7D) and myelinated axons (Fig. 7H). In many cases, plasma membrane-associated gold could be found on both sides of adjacent membrane appositions (Fig. 7, A-D, F, and G). " - Based on the known transmembrane topology of the protein, the "integral component of ... membrane" term was chosen.. Experimental description: EXPERIMENTAL PROCEDURES Immunocytochemistry For co-culture experiments with hippocampal neurons and HeLa cells, neurons were cultured as previously described (11, 22). (ref. 11) Hippocampal neuronal cultures. Embryonic day 18 (E18) hippocampi from Sprague Dawley rats were dissected and dissociated with trypsin EDTA (Invitrogen). Light and Electron Microscopy For immunogold labeling, sections of the rat brain were processed as described previously (28, 29). SALM 1-5 cDNA Constructs-Cloning of the SALM family members was previously described (11). (ref. 11) Cloning of SALM1-SALM4 and cDNA constructs. SALM1, SALM2, and SALM4 were obtained by PCR cloning from a mouse brain cDNA library (BD Biosciences Clontech). SALM3 was obtained from the Integrated Molecular Analysis of Genomes and their Expression (IMAGE) Consortium (clone MGC:36545; IMAGE:4951386).
Gene products: Lrfn3

Annotated activities:
1. activity of Lrfn3 [electron microscopy, immunodetection assay: PMID 18227064]
   occurs in: postsynaptic specialization membrane (part of olfactory bulb) [PMID 18227064]

2. activity of Lrfn3 [electron microscopy, immunodetection assay: PMID 18227064]
   occurs in: postsynaptic specialization membrane (part of cerebellum) [PMID 18227064]

3. activity of Lrfn3 [electron microscopy, immunodetection assay: PMID 18227064]
   occurs in: postsynaptic specialization membrane (part of hippocampal formation) [PMID 18227064]